RHEA:55584: mRNA m(6)A methyltransferase

Enzyme classification: EC 2.1.1.348, mRNA m(6)A methyltransferase
Equation: an adenosine in mRNA + S-adenosyl-L-methionine = an N(6)-methyladenosine in mRNA + S-adenosyl-L-homocysteine + H(+)
Left side:
- an adenosine in mRNA: GENERIC:12414; reactive part AMP residue (CHEBI:74411)
- S-adenosyl-L-methionine [S-adenosyl-L-methionine zwitterion]: CHEBI:59789; formula C15H23N6O5S, charge 1; SMILES C[S+](CC[C@H]([NH3+])C(=O)[O-])C[C@H]1O[C@@H](n2cnc3c(N)ncnc32)[C@H](O)[C@@H]1O
Right side:
- an N(6)-methyladenosine in mRNA: GENERIC:12417; reactive part N(6)-methyladenosine 5'-phosphate residue (CHEBI:74449)
- S-adenosyl-L-homocysteine [S-adenosyl-L-homocysteine zwitterion]: CHEBI:57856; formula C14H20N6O5S, charge 0; SMILES Nc1ncnc2c1ncn2[C@@H]1O[C@H](CSCC[C@H]([NH3+])C(=O)[O-])[C@@H](O)[C@H]1O
- H(+) [hydron]: CHEBI:15378; formula H, charge 1; SMILES [H+]
Reaction SMILES (left to right): *O[C@H]1[C@@H](O)[C@H](N2C=NC3=C2N=CN=C3N)O[C@@H]1COP(*)(=O)[O-].C[S+](CC[C@H]([NH3+])C(=O)[O-])C[C@H]1O[C@@H](N2C=NC3=C2N=CN=C3N)[C@H](O)[C@@H]1O>>*O[C@H]1[C@@H](O)[C@H](N2C=NC3=C(NC)N=CN=C32)O[C@@H]1COP(*)(=O)[O-].NC1=NC=NC2=C1N=CN2[C@@H]1O[C@H](CSCC[C@H]([NH3+])C(=O)[O-])[C@@H](O)[C@H]1O.[H+]
Status: approved, chemically balanced.
Gene Ontology function: GO:0001734 mRNA m(6)A methyltransferase activity
Cross-references: MetaCyc RXN-19346; KEGG R12011

Enzymes curated in Swiss-Prot (24 proteins, 17 organisms):
- Caenorhabditis elegans: mett-10, U6 small nuclear RNA (adenine-(43)-N(6))-methyltransferase (Q09357; physiological direction left-to-right; experimental; PMID:33930289)
- Cryphonectria parasitica (strain ATCC 38755 / EP155): MTA1, N6-methyladenosine RNA methyltransferase MTA1 (A0A9P5CQV5; physiological direction left-to-right; experimental; PMID:39159278, PMID:39611846)
- Homo sapiens (Human): HPD, 4-hydroxyphenylpyruvate dioxygenase (P32754; experimental; PMID:41317403); METTL3, N(6)-adenosine-methyltransferase catalytic subunit METTL3 (Q86U44; experimental; PMID:27281194, PMID:27373337, PMID:27627798, PMID:29348140, PMID:29506078, PMID:9409616); METTL16, RNA N(6)-adenosine-methyltransferase METTL16 (Q86W50; physiological direction left-to-right; experimental; PMID:28525753, PMID:30197297, PMID:30197299, PMID:33428944); TMT1A, Thiol S-methyltransferase TMT1A (Q9H8H3; physiological direction left-to-right; experimental; PMID:34980213)
- Mus musculus (Mouse): Hpd, 4-hydroxyphenylpyruvate dioxygenase (P49429; by similarity); Mettl3, N(6)-adenosine-methyltransferase catalytic subunit METTL3 (Q8C3P7; experimental; PMID:24394384); Mettl16, RNA N(6)-adenosine-methyltransferase METTL16 (Q9CQG2; curator inference; PMID:29262316)
- Pyricularia oryzae (strain 70-15 / ATCC MYA-4617 / FGSC 8958) (Rice blast fungus) (Magnaporthe oryzae): MTA1, N6-methyladenosine RNA methyltransferase MTA1 (G4MSY9; physiological direction left-to-right; experimental; PMID:30535195, PMID:35338654)
- Saccharomyces cerevisiae (strain ATCC 204508 / S288c) (Baker's yeast): IME4, N(6)-adenosine-methyltransferase IME4 (P41833; experimental; PMID:12384598)
- Arabidopsis thaliana (Mouse-ear cress): MTA, N(6)-adenosine-methyltransferase MT-A70-like (O82486; curator inference; PMID:18505803)
- Bos taurus (Bovine): HPD, 4-hydroxyphenylpyruvate dioxygenase (Q5EA20; by similarity)
- Caenorhabditis briggsae: mett-10, U6 small nuclear RNA (adenine-(43)-N(6))-methyltransferase (Q61J97; physiological direction left-to-right; by similarity)
- Danio rerio (Zebrafish) (Brachydanio rerio): mettl3, N(6)-adenosine-methyltransferase subunit METTL3 (F1R777; by similarity); mettl16, RNA N(6)-adenosine-methyltransferase mettl16 (Q6DC64; by similarity); hpda, 4-hydroxyphenylpyruvate dioxygenase a (Q6TGZ5; by similarity)
- Drosophila melanogaster (Fruit fly): Mettl3, N(6)-adenosine-methyltransferase MT-A70-like protein (Q9VCE6; by similarity)
- Gallus gallus (Chicken): METTL16, RNA N(6)-adenosine-methyltransferase METTL16 (Q5ZIA0; by similarity)
- Medicago truncatula (Barrel medic) (Medicago tribuloides): MtrDRAFT_AC148918g15v1, Putative N(6)-adenosine-methyltransferase MT-A70-like (Q2HVD6; by similarity)
- Oryza sativa subsp. japonica (Rice): Os02g0672600, Probable N(6)-adenosine-methyltransferase MT-A70-like (Q6EU10; by similarity)
- Rattus norvegicus (Rat): Hpd, 4-hydroxyphenylpyruvate dioxygenase (P32755; by similarity)
- Sus scrofa (Pig): HPD, 4-hydroxyphenylpyruvate dioxygenase (Q02110; by similarity)
- Xenopus laevis (African clawed frog): mettl16, RNA N(6)-adenosine-methyltransferase mettl16 (Q6GR37; by similarity)

Literature: PMID:24316715, PMID:28121234
